Type: protein
Organism: Homo sapiens

Curated causal relations that act on it:
- FOXA1 (Hepatocyte nuclear factor 3-alpha) increases the expression of [this protein] by transcriptional regulation (indirect).
  Evidence (PMID 20043065; Homo sapiens, esophageal squamous cell carcinoma cell): These results suggest that FOXA1 induces not only KRT7 but also [this protein] in a subset of poor prognostic ESCCs with metastatic lymph nodes. FOXA1 siRNA treatment of esophageal cancer cells reduced the mRNA level of both KRT7 and a stabilizer of epithelial-mesenchymal transition (EMT) regulator [this protein], and that both FOXA1 and [this protein] siRNAs reduced invasion and migration of ESCC cells.

Regulated entity: LOXL2
Identifier: Q9Y4K0
Protein name: Lysyl oxidase homolog 2